A drug

## Properties
Component: Poria sclerotium, Alisma rhizome, (Atractylodes lancea rhizome | Atractylodes rhizome), Cinnamon bark, Ginger, Glycyrrhiza

## Efficacy
Anti-emetic, Stomachic

The drug described above: Bukuryotakushato
KEGG drug D09053

## Classification
Classification of Japanese OTC drugs > Kampo preparations > 78 Kampo formulas (210 formulas)
Risk category of Japanese OTC drugs > Second-class OTC drugs > TCM formulas > Bukuryotakushato
Traditional Chinese Medicine in Japan > Formulas > Formulas for stomach > Antidiarrheal and antiemetic formulas
Traditional Chinese Medicine in Japan > Formulas > Formulas for dampness > Diuretic formulas

## Cross-references
PubChem: 96025734
